One subsystem of Moore2023 - Gloeocapsopsis dulcis model  (BioModels MODEL2303050001), a genome-scale metabolic model of Gloeocapsopsis dulcis: 15 reactions.
The model assigns no subsystems; reactions are grouped by the KEGG pathway of their KEGG reaction, so a group may be only a fragment of its pathway.

- H2O + NAD => AMP + 2 H+ + Nicotinamide ribonucleotide in the cytosol. NAD+ phosphohydrolase (EC 3.6.1.9, 3.6.1.22), no gene assigned. Rhea 11801, 11803; KEGG R00103; MetaNetX MNXR101861.
- H2O + Nicotinamide ribonucleotide => Phosphate + N-Ribosylnicotinamide in the cytosol. Nicotinamide ribonucleotide phosphohydrolase (EC 3.1.3.5), no gene assigned. Rhea 30818, 30816; KEGG R02323; MetaNetX MNXR101970.
- H2O + Nicotinamide ribonucleotide <=> NH3 + Nicotinate ribonucleotide in the cytosol. Nicotinamide-D-ribonucleotide amidohydrolase (EC 3.5.1.42), no gene assigned. Rhea 12401, 12403; KEGG R02322; MetaNetX MNXR101969.
- PPi + Nicotinate ribonucleotide <=> PRPP + Niacin in the cytosol. Nicotinate D-ribonucleotide:diphosphate phosphoribosyltransferase (EC 2.4.2.11), no gene assigned. Rhea 36166, 13396; KEGG R01724; MetaNetX MNXR101909, MNXR101910.
- H+ + PRPP + Quinolinate => CO2 + PPi + Nicotinate ribonucleotide in the cytosol. Nicotinate-nucleotide:pyrophosphate phosphoribosyltransferase (carboxylating) (EC 2.4.2.19), no gene assigned. Rhea 12736, 12735; KEGG R03348; MetaNetX MNXR101980.
- H2O + Nicotinate ribonucleotide => Phosphate + Nicotinate D-ribonucleoside in the cytosol. Nicotinate D-ribonucleotide phosphohydrolase (EC 3.1.3.5), no gene assigned. Rhea 30938; KEGG R03346; MetaNetX MNXR102027.
- ATP + Nicotinate ribonucleotide <=> PPi + Deamido-NAD in the cytosol. ATP:nicotinamide-nucleotide adenylyltransferase (EC 2.7.7.1, 2.7.7.18), no gene assigned. Rhea 22861, 22863; KEGG R03005; MetaNetX MNXR101978.
- ATP + NH3 + Deamido-NAD => NAD + PPi + AMP + 2 H+ in the cytosol. deamido-NAD+:ammonia ligase (AMP-forming) (EC 6.3.1.5, 6.3.5.1), no gene assigned. Rhea 21191, 21189; KEGG R00189; MetaNetX MNXR101897.
- H2O + ATP + PRPP + Niacin => ADP + Phosphate + PPi + H+ + Nicotinate ribonucleotide in the cytosol. nicotinic acid mononucleotide pyrophosphorylase (EC 2.4.2.11, 6.3.4.21), no gene assigned. Rhea 36164, 13395; KEGG R01724.
- ATP + Nicotinamide ribonucleotide => NAD + PPi in the cytosol. ATP:nicotinamide-nucleotide adenylyltransferase (EC 2.7.7.1, 2.7.7.18), no gene assigned. Rhea 21363, 21361; KEGG R00137; MetaNetX MNXR95841.
- O2 + L-Aspartate => H2O2 + H+ + Iminoaspartate in the cytosol. L-aspartate:oxygen oxidoreductase (EC 1.4.3.16), no gene assigned. Rhea 25877, 25879; KEGG R00481; MetaNetX MNXR96094.
- Glycerone-phosphate + Iminoaspartate => 2 H2O + Phosphate + Quinolinate in the cytosol. glycerone phosphate:iminosuccinate alkyltransferase (cyclizing) (EC 2.5.1.72), no gene assigned. Rhea 25889, 25891; KEGG R04292; MetaNetX MNXR103400.
- NAD + NADPH => NADH + NADP in the cytosol. NADPH:NAD+ oxidoreductase (B-specific) (EC 1.6.1.1, 1.6.1.2, 1.6.1.3), no gene assigned. Rhea 11693; KEGG R00112; MetaNetX MNXR101898.
- ATP + NAD <=> NADP + ADP + H+ in the cytosol. ATP:NAD+ 2'-phosphotransferase (EC 2.7.1.23), no gene assigned. Rhea 18632, 18630; KEGG R00104; MetaNetX MNXR101882.
- H2O + Nicotinamide => NH3 + Niacin in the cytosol. Nicotinamide amidohydrolase (EC 3.5.1.4, 3.5.1.19), no gene assigned. Rhea 14548, 14546; KEGG R01268; MetaNetX MNXR101977.

Subsystem: Nicotinate and nicotinamide metabolism